Isothipendyl H1-Antihistamine Action
Source: PathBank, through Pathway Commons. Organism: Homo sapiens.
Genes (8): GNAQ, GNB1, GNG2, HRH1, ITPR1, NFKB1, PLCB1, PRKCB
Small molecules (5): 1,2-diacyl-sn-glycerol; 1-phosphatidyl-1D-myo-inositol 4,5-bisphosphate; 1D-myo-inositol 1,4,5-trisphosphate; calcium(2+); histamine
The pairs below are inferred automatically from reactions and complexes. Any citations are for those, not for the pair itself.

Relations between its molecules:
- histamine affects HRH1 [PMID 2419744, 11238657, 12147327, 16354729, 18360087, 23333628].
- 1-phosphatidyl-1D-myo-inositol 4,5-bisphosphate is consumed under control of PLCB1 [PMID 11672421, 11752597, 15219998, 15343367, 17376402].
- 1-phosphatidyl-1D-myo-inositol 4,5-bisphosphate is used to produce 1D-myo-inositol 1,4,5-trisphosphate [PMID 7486687, 10579907, 11399424, 11672421, 11752597, 13678960 and 5 more]; 1,2-diacyl-sn-glycerol.
- PLCB1 controls production of 1D-myo-inositol 1,4,5-trisphosphate [PMID 1319997, 1328213, 1708307, 2558572, 3144974, 7683662 and 35 more]; 1,2-diacyl-sn-glycerol [PMID 1333955, 1374290, 1376928, 1599430, 1644792, 1705565 and 20 more].
- ITPR1 controls transport of the chemical calcium(2+) [PMID 1693919, 11413485, 12471263, 15545263, 16920709, 17429043 and 5 more].
- Found in complexes with one another: GNAQ, GNB1, GNG2, HRH1 [PMID 7972043, 9238069, 10518015, 15004227, 15782186, 16099817 and 3 more].
- GNAQ interacts with PLCB1 [PMID 11753430, 12193606, 16754659].
- NFKB1 interacts with PRKCB.